Organism: Mus musculus
Source: TRRUST v2
Content: regulatory links found by sentence-based text mining and checked by hand

Activated targets (1):
- Id1 (inhibitor of DNA binding 1, HLH protein): PMID 25361733

Transcription factor: Dnajc2 (DnaJ heat shock protein family (Hsp40) member C2)
